probable chemotaxis transducer (PA2867)

Organism: Pseudomonas aeruginosa PAO1
Location: Cytoplasmic Membrane
General function: signal transduction
Specific function: signal transducer activity